Organism: not recorded
EC: 2.7.8.-

Function
Catalyzes the phosphatidyl group transfer from one phosphatidylglycerol molecule to another to form cardiolipin (CL) (diphosphatidylglycerol) and glycerol.

Enzyme or complex: Cardiolipin synthase 2 (Cardiolipin synthase B, clsB, UniProt A0A066T6X3)